TAF7 (SGD:S000004840)
Organism: Saccharomyces cerevisiae S288C
Type: Gene Ontology causal activity model

Annotated activities:
- TAF7 acts in transcription by RNA polymerase II [PMID 15448131]
- TAF7 acts in RNA polymerase II preinitiation complex assembly [PMID 12840001]
Other statements:
- TAF7 (contributes to RNA polymerase II general transcription initiation factor activity) [GO_REF:0000036]
- TAF7 (located in nucleus) [PMID 11914276]
- TAF7 (part of transcription factor TFIID complex) [PMID 15448131]